MNXR105778: Y+LAT2 Utilized transport

Reaction: L-leucine [side 1] + L-valine [side 2] + Na(+) [side 2] = L-leucine [side 2] + L-valine [side 1] + Na(+) [side 1]
Mass and charge balanced. Transport between compartments.
Compounds:
- L-leucine (MNXM1106761; chebi:57427), C6H13NO2, charge 0, SMILES CC(C)C[C@H]([NH3+])C(=O)[O-]
- L-valine (MNXM199; chebi:57762), C5H11NO2, charge 0, SMILES CC(C)[C@H]([NH3+])C(=O)[O-]
- Na(+) (MNXM27; chebi:29101), Na, charge 1, SMILES [Na+]

The same reaction in each source database:
- BiGG r1861 (Y+LAT2 Utilized transport): Sodium [cytosol] + L-Valine [cytosol] + L-Leucine [extracellular] = L-Leucine [cytosol] + Sodium [extracellular] + L-Valine [extracellular]
- VMH r1861: Sodium [extracellular] + L-leucine [cytosol] + L-valine [extracellular] => Sodium [cytosol] + L-leucine [extracellular] + L-valine [cytosol]
